Left side:
- dodecanoyl-CoA [lauroyl-CoA(4−)]: CHEBI:57375; formula C33H54N7O17P3S, charge -4; SMILES CCCCCCCCCCCC(=O)SCCNC(=O)CCNC(=O)[C@H](O)C(C)(C)COP(=O)([O-])OP(=O)([O-])OC[C@H]1O[C@@H](n2cnc3c(N)ncnc32)[C@H](O)[C@@H]1OP(=O)([O-])[O-]
- 1-hexadecanoyl-sn-glycero-3-phosphocholine: CHEBI:72998; formula C24H50NO7P, charge 0; SMILES CCCCCCCCCCCCCCCC(=O)OC[C@@H](O)COP(=O)([O-])OCC[N+](C)(C)C
Right side:
- 1-hexadecanoyl-2-dodecanoyl-sn-glycero-3-phosphocholine [1-palmitoyl-2-lauroyl-sn-glycero-3-phosphocholine]: CHEBI:75018; formula C36H72NO8P, charge 0; SMILES CCCCCCCCCCCCCCCC(=O)OC[C@H](COP(=O)([O-])OCC[N+](C)(C)C)OC(=O)CCCCCCCCCCC
- CoA [coenzyme A(4−)]: CHEBI:57287; formula C21H32N7O16P3S, charge -4; SMILES CC(C)(COP(=O)([O-])OP(=O)([O-])OC[C@H]1O[C@@H](n2cnc3c(N)ncnc32)[C@H](O)[C@@H]1OP(=O)([O-])[O-])[C@@H](O)C(=O)NCCC(=O)NCCS
Reaction SMILES (left to right): CCCCCCCCCCCC(=O)SCCNC(=O)CCNC(=O)[C@H](O)C(C)(C)COP(=O)([O-])OP(=O)([O-])OC[C@H]1O[C@@H](N2C=NC3=C2N=CN=C3N)[C@H](O)[C@@H]1OP(=O)([O-])[O-].CCCCCCCCCCCCCCCC(=O)OC[C@@H](O)COP(=O)([O-])OCC[N+](C)(C)C>>CCCCCCCCCCCCCCCC(=O)OC[C@H](COP(=O)([O-])OCC[N+](C)(C)C)OC(=O)CCCCCCCCCCC.CC(C)(COP(=O)([O-])OP(=O)([O-])OC[C@H]1O[C@@H](N2C=NC3=C2N=CN=C3N)[C@H](O)[C@@H]1OP(=O)([O-])[O-])[C@@H](O)C(=O)NCCC(=O)NCCS
Status: approved, chemically balanced.

Enzymes curated in Swiss-Prot (8 proteins, 5 organisms):
- Homo sapiens (Human): LPCAT3, Lysophospholipid acyltransferase 5 (Q6P1A2; physiological direction left-to-right; experimental; PMID:18195019); LPCAT1, Lysophosphatidylcholine acyltransferase 1 (Q8NF37; physiological direction left-to-right; by similarity)
- Mus musculus (Mouse): Lpcat1, Lysophosphatidylcholine acyltransferase 1 (Q3TFD2; physiological direction left-to-right; experimental; PMID:16704971, PMID:18285344); Lpcat3, Lysophospholipid acyltransferase 5 (Q91V01; physiological direction left-to-right; by similarity)
- Bos taurus (Bovine): LPCAT3, Lysophospholipid acyltransferase 5 (Q3SZL3; physiological direction left-to-right; by similarity)
- Danio rerio (Zebrafish) (Brachydanio rerio): lpcat1, Lysophosphatidylcholine acyltransferase 1 (Q1LWG4; physiological direction left-to-right; by similarity)
- Rattus norvegicus (Rat): Lpcat1, Lysophosphatidylcholine acyltransferase 1 (Q1HAQ0; physiological direction left-to-right; by similarity); Lpcat3, Lysophospholipid acyltransferase 5 (Q5FVN0; physiological direction left-to-right; by similarity)

Literature: PMID:18195019, PMID:16704971, PMID:18285344

These participants make up RHEA:37515: dodecanoyl-CoA + 1-hexadecanoyl-sn-glycero-3-phosphocholine = 1-hexadecanoyl-2-dodecanoyl-sn-glycero-3-phosphocholine + CoA
Gene Ontology function: GO:0047184 1-acylglycerophosphocholine O-acyltransferase activity
Specific form of: a 1-acyl-sn-glycero-3-phosphocholine + an acyl-CoA = a 1,2-diacyl-sn-glycero-3-phosphocholine + CoA (RHEA:12937)
